CD2BP2: pathway-derived functional interactions
Reactome functional interaction network. Organism: Homo sapiens.

- CD2BP2 is functionally linked, without direction, to [same complex] ALYREF, AQR, BCAS2, BUD31, CCAR1, CDC40, CDC5L, CHERP, CLP1, CPSF1, CPSF2, CPSF3, CPSF4, CPSF6, CPSF7, CRNKL1, CSTF1, CSTF2, CSTF2T, CSTF3, CTNNBL1, CWC15, CWC22, CWC25, CWC27, DDX23, DDX42, DDX46, DDX5, DHX15, DHX16, DHX38, DHX9, DNAJC8, EFTUD2, EIF4A3, ELAVL1, ELAVL2, FIP1L1, FUS, GPKOW, GTF2F1, GTF2F2, HNRNPA0, HNRNPA1, HNRNPA2B1, HNRNPA3, HNRNPC, HNRNPD, HNRNPF, HNRNPH1, HNRNPH2, HNRNPK, HNRNPL, HNRNPM, HNRNPR, HNRNPU, HNRNPUL1, HSPA8, ISY1, NCBP1, NCBP2, NUDT21, PABPN1, PAPOLA, PCBP1, PCBP2, PCF11, PHF5A, PLRG1, POLR2A, POLR2B, POLR2C, POLR2D, POLR2E, POLR2F, POLR2G, POLR2H, POLR2I, POLR2J, POLR2K, POLR2L, PPIE, PPIL1, PQBP1, PRCC, PRPF19, PRPF6, PRPF8, PTBP1, PUF60, RBM17, RBM22, RBM5, RBMX, RNPS1, SF3A1, SF3A2, SF3A3, SF3B1, SF3B2, SF3B3, SF3B4, SF3B5, SF3B6, SMNDC1, SNRNP200, SNRNP40, SNRPA1, SNRPB, SNRPB2, SNRPD1, SNRPD2, SNRPD3, SNRPE, SNRPF, SNRPG, SNRPN, SNW1, SRRM1, SRRM2, SRRT, SRSF1, SRSF11, SRSF2, SRSF3, SRSF4, SRSF5, SRSF6, SRSF7, SRSF9, SUGP1, SYMPK, TXNL4A, U2AF1, U2AF1L4, U2AF2, U2SURP, WBP11, WDR33, XAB2, YBX1.